A glycan

Properties
* Mass: 2240
* Composition: (Gal)2 (GlcNAc)4 (Man)3 (Neu5Ac)1 (Neu5Gc)1

The glycan described above: (Gal)2 (GlcNAc)4 (Man)3 (Neu5Ac)1 (Neu5Gc)1
KEGG glycan G03915

Cross-references
* CCSD
* GlyTouCan: G61924UW
* JCGGDB: JCGG-STR010554
